Organism: Coxiella burnetii (strain CbuG_Q212) (Coxiella burnetii (strain Q212))

Sub-pathway: L-serine from 3-phospho-D-glycerate
Step 2 of 3: Phosphoserine aminotransferase, gene serC (CbuG_1469), UniProt B6J1E0, EC 2.6.1.52
  O-phospho-L-serine + 2-oxoglutarate = 3-phosphooxypyruvate + L-glutamate [RHEA:14329]
  4-(phosphooxy)-L-threonine + 2-oxoglutarate = (R)-3-hydroxy-2-oxo-4-phosphooxybutanoate + L-glutamate [RHEA:16573]
  Cofactors: pyridoxal 5'-phosphate
  Location: Cytoplasm
  Evidence for the pathway: by sequence model

Pathway: L-serine biosynthesis (amino-acid biosynthesis) in Coxiella burnetii (strain CbuG_Q212) (Coxiella burnetii (strain Q212)).
